MNXR97279: Digalatcosyldiacylglycerol palmitate delta7-desaturase (18:2(9Z,12Z)/16:1(7Z))

Reaction: Digalactosyldiacylglycerol (1-(9Z,12Z)-octadecadienoyl,2-(7Z)-hexadecenoyl, 18:2(9Z,12Z)/16:1(7Z)) (MNXM146274) + a reduced ferredoxin [iron-sulfur] cluster (MNXM169) + 4 NADP(+) (MNXM5) + 2 H2O (WATER) = Digalactosyldiacylglycerol (1-(9Z,12Z)-octadecadienoyl,2-hexadecanoyl, 18:2(9Z,12Z)/16:0) (MNXM146276) + an oxidized ferredoxin [iron-sulfur] cluster (MNXM178) + O2 (MNXM735438) + 4 NADPH (MNXM738702)
Not balanced or not checked.

The same reaction in each source database:
- BiGG DGDGD7DS1829Z12Z1617Z (Digalatcosyldiacylglycerol palmitate delta7-desaturase (18:2(9Z,12Z)/16:1(7Z))): Digalactosyldiacylglycerol (1-(9Z,12Z)-octadecadienoyl,2-(7Z)-hexadecenoyl, 18:2(9Z,12Z)/16:1(7Z)) + Reduced ferredoxin + 2 H2O H2O + 4 Nicotinamide adenine dinucleotide phosphate = Digalactosyldiacylglycerol (1-(9Z,12Z)-octadecadienoyl,2-hexadecanoyl, 18:2(9Z,12Z)/16:0) + Oxidized ferredoxin + 4 Nicotinamide adenine dinucleotide phosphate - reduced + O2 O2
- ModelSEED rxn34897 (digalatcosyldiacylglycerol palmitate delta7-desaturase (18:2(9Z,12Z)/16:1(7Z)); R_DGDGD7DS1829Z12Z1617Z): 4 NADPH + O2 + Oxidizedferredoxin + Digalactosyldiacylglycerol (1-(9Z,12Z)-octadecadienoyl,2-hexadecanoyl, 18:2(9Z,12Z)/16:0) = 2 H2O + 4 NADP + Reducedferredoxin + Digalactosyldiacylglycerol (1-(9Z,12Z)-octadecadienoyl,2-(7Z)-hexadecenoyl, 18:2(9Z,12Z)/16:1(7Z))
